Organism: Bacillus subtilis 168
Source: CoryneRegNet 7

Targets (6):
Operon starting at BSU_35640
  - lytA (BSU_35640), membrane bound lipoprotein: experimental (DBTBS), PMID 16306698
Operon starting at BSU_23100
  - sigX (BSU_23100), RNA polymerase ECF(extracytoplasmic function)-type sigma factor sigma(X): experimental (DBTBS), PMID 16306698
- sunA (BSU_21480), sublancin 168 lantibiotic antimicrobial precursor peptide; SPBeta prophage: experimental (DBTBS), PMID 16306698
Operon starting at BSU_21470
  - sunT (BSU_21470), sublancin 168 lantibiotic transporter: experimental (DBTBS), PMID 16306698
Operon starting at BSU_39230
  - wapA (BSU_39230), cell wall-associated tRNA nuclease precursor; intercellular growth inhibitor: experimental (DBTBS), PMID 16306698
- wprA (BSU_10770), cell wall-associated protease: experimental (DBTBS), PMID 16306698

Regulon: yvrH regulon
Regulator gene: BSU_33221, two-component sensor histidine kinase YvrG [cell wall processes and sublancin production and immunity (YvrG)]
